RHEA:68372: L-asparagine + pyruvate = 2-oxosuccinamate + L-alanine

Left side:
- L-asparagine [L-asparagine zwitterion]: CHEBI:58048; formula C4H8N2O3, charge 0; SMILES NC(=O)C[C@H]([NH3+])C(=O)[O-]
- pyruvate: CHEBI:15361; formula C3H3O3, charge -1; SMILES CC(=O)C(=O)[O-]
Right side:
- 2-oxosuccinamate: CHEBI:57735; formula C4H4NO4, charge -1; SMILES NC(=O)CC(=O)C(=O)[O-]
- L-alanine [L-alanine zwitterion]: CHEBI:57972; formula C3H7NO2, charge 0; SMILES C[C@H]([NH3+])C(=O)[O-]
Reaction SMILES (left to right): NC(=O)C[C@H]([NH3+])C(=O)[O-].CC(=O)C(=O)[O-]>>NC(=O)CC(=O)C(=O)[O-].C[C@H]([NH3+])C(=O)[O-]
Status: approved, chemically balanced.
Gene Ontology function: GO:0047635 L-alanine:oxo-acid transaminase activity
Specific form of: a 2-oxocarboxylate + L-asparagine = 2-oxosuccinamate + an L-alpha-amino acid (RHEA:19813); a 2-oxocarboxylate + L-alanine = an L-alpha-amino acid + pyruvate (RHEA:19953)

Enzymes curated in Swiss-Prot (1 proteins, 1 organisms):
- Arabidopsis thaliana (Mouse-ear cress): AGT1, Serine--glyoxylate aminotransferase (Q56YA5; physiological direction left-to-right; experimental; PMID:23098902)

Literature: PMID:23098902
